DIS3 (Homo sapiens): relations recorded in Comparative Toxicogenomics Database
This database curates links between chemicals and genes. Its gene-to-gene pairs are inferred by rule, often only because both genes are linked to the same chemical, so the cited papers may not show a direct effect.

DIS3 has its expression controlled by FGF2 [PMID 37664457]; NOG [PMID 27188386].
DIS3 has its state changed by OGA.
DIS3 is affected by 2,2',4,4'-Tetrabromodiphenyl ether [PMID 31675489]; 2,4-dibromophenyl 2,4,6-tribromophenyl ether [PMID 31675489]; Cuprizon [PMID 34122009]; FR900359 [PMID 37730182]; Resveratrol [PMID 23557933]; aflatoxin B1 [PMID 27153756]; bisphenol A [PMID 31675489, 37567409]; cadmium atom [PMID 24376830]; cannabidiol [PMID 34122009]; decabromodiphenyl ether [PMID 31675489]; dicrotophos [PMID 28302478]; dorsomorphin [PMID 27188386]; entinostat [PMID 26272509, 27188386]; enzyme inhibitor [PMID 23301498]; ivermectin [PMID 32959892]; methylmercury chloride [PMID 28001369]; ribonucleotide; silicon dioxide [PMID 25351596]; trichostatin A [PMID 28542535]; tunicamycin [PMID 22378314]; valproic acid [PMID 29154799].